Acacb (MGI:MGI:2140940)
Organism: Mus musculus
Type: Gene Ontology causal activity model

Annotated activities:
- Acacb has acetyl-CoA carboxylase activity [mutant phenotype: PMID 17210641]
- Acacb has acetyl-CoA carboxylase activity; occurs in liver [direct assay: PMID 17210641]
- Acacb acts causally upstream of or within fatty acid biosynthetic process [mutant phenotype: PMID 17210641]
Other statements:
- Acacb (located in mitochondrion) [high throughput direct assay: PMID 18614015]